Text mining of the figure suggests these Homo sapiens genes: BHMT, MTR, GNMT, AHCY, CBS

Caption: The methionine metabolic pathway. The pathway begins with methionine and includes remethylation of homocysteine to methionine and transsulfuration of homocysteine to cysteine. Enzymes are shown in red with green arrows indicating their location of activity. Cysteine can be incorporated to cysteine sulfinate (via CDO) through to taurine or to hydrogen sulfide via CBS. The contribution of cysteine from glutathione degradation pathways (GGT) as well as the use of cysteine in glutathione biosynthesis is shown. MAT - methionine adenosyltransferase; SAM – S-adenosylmethionine; GNMT – glycine N-methyltransferase; SAH – S-adenosylhomocysteine; AHCY – adenosylhomocysteine hydrolase; CBS – cystathionine beta-synthase; CTH – cystathionase (aka cystathionine gamma-lyase); CDO – cysteine dioxygenase; GS – glutathione synthase; GCL – glutamylcysteine ligase; GGT – gamma-glutamyl transpeptidase; GPX – glutathione peroxidase; GR – glutathioine reductase; GSH – glutathione; GSSG – glutathione disulfide; H2S – hydrogen sulfide; MTR – methionine synthase; BHMT – betaine homocysteine S-methyltransferase; THF - tetrahydrofolate.
Paper: Metabolic adaptation of short-living growth hormone transgenic mice to methionine restriction and supplementation. H.M. Brown-Borg, et al. Ann N Y Acad Sci. ;1418(1):118-136. PMC7025433, F1
Pathway figure: Methionine metabolic pathway
